ModelSEED biochemistry: EC 1.10.1

2 reactions.

2 NADP + (+/-)-trans-Acenaphthene-1,2-diol <=> 2 NADPH + 2 H+ + Acenaphthoquinone
  (+/-)-trans-acenaphthene-1,2-diol:NADP+ oxidoreductase, rxn02850; EC 1.10.1.1; KEGG R04059; MetaCyc 1.10.1.1-RXN
NADP + (+/-)-trans-Acenaphthene-1,2-diol => NADPH + 3 H+ + Acenaphthoquinone
  trans-acenaphthene-1,2-diol dehydrogenase, rxn16997; EC 1.10.1.1; MetaCyc 1.10.1.1-RXN; also called ((+/-))-trans-acenaphthene-1,2-diol:NADP+ oxidoreductase; trans-1,2-acenaphthenediol dehydrogenase; not balanced as written (CI:2)